PSMB1 (Homo sapiens): relations recorded in Comparative Toxicogenomics Database
Pathway Commons computed the links between genes from records about chemicals. Many just mean that two genes share a chemical or a treatment in the cited papers.

PSMB1 has its expression controlled by EGF; INS [PMID 28628672].
PSMB1 has its state changed by AQP7 [PMID 11972053, 32406909]; AQP9 [PMID 11972053, 19341753, 32406909]; AS3MT [PMID 28537708, 32406909]; CTSL [PMID 23968587, 32406909]; GSTO1 [PMID 16930657, 32406909]; PNP [PMID 12928150, 19248796, 32406909]; SLCO1B1 [PMID 16479312, 32406909].
PSMB1 is affected by 3-isobutyl-1-methyl-7H-xanthine [PMID 28628672]; 4,4'-sulfonyldiphenol [PMID 34186270]; Arsenic Trioxide [PMID 19549367, 29633893]; Bisphenol B [PMID 34186270]; CD437 [PMID 12958071]; Lactic Acid [PMID 30851411]; Resveratrol [PMID 23557933]; acrylamide [PMID 32763439]; aflatoxin B1 [PMID 27153756]; aristolochic acid A [PMID 33212167]; arsenite(3-) [PMID 32406909]; bisphenol A [PMID 37664457]; bisphenol F [PMID 28628672, 34186270]; cadmium atom [PMID 33040242]; cadmium dichloride [PMID 18261755]; chloropicrin [PMID 26352163]; cyclosporin A [PMID 27989131]; dexamethasone [PMID 28628672]; dicrotophos [PMID 28302478]; disodium selenite [PMID 18175754]; doxorubicin [PMID 29803840]; hydralazine [PMID 17183730]; indometacin [PMID 28628672]; ivermectin [PMID 32959892]; maneb [PMID 26498265].
PSMB1 is affected by methylparaben [PMID 31745603]; paracetamol [PMID 29067470]; paraquat [PMID 26498265]; polycyclic arene [PMID 22579512]; retinoid [PMID 28886987]; ribonucleotide; sodium arsenite [PMID 16507463, 29361514, 30528433, 34032870]; stattic [PMID 24627483]; sunitinib [PMID 31533062]; valproic acid [PMID 17183730, 21318169, 23179753, 24489787, 25979313]; vorinostat [PMID 20543569].
PSMB1 is in a complex with G3BP1.